# CEP1
Organism: Arabidopsis thaliana
Protein name: KDEL-tailed cysteine endopeptidase CEP1

Receptors in cell-cell communication lists:
1. AT1G72180: listed by PlantPhoneDB; from literature
2. XIP1: listed by PlantPhoneDB; from literature